Multimerin-1 complex
Organism: Homo sapiens
Complex Portal accession: CPX-445
Also called: EMILIN-4 complex; Platelet glycoprotein Ia* complex; 155 kDa platelet multimerin complex; p155 platelet multimerin complex; p-155 platelet multimerin complex; Elastic microfibrillar interface 4 complex
Assembly: Homotrimer

Glycoprotein complex of the C1q/TNF superfamily involved in cell adhesion of vascular endothelial cells and platelets via binding to integrins alphaIIb-beta3 (CPX-1799) and alphav-beta3 (CPX-1795). Binding to Factor V (P12259) and Factor Va (activated Factor V) inhibits thrombin generation. Sequestered in platelet alpha granules prior to secretion into the extracellular matrix (ECM).

Properties: The basic functional unit is a homotrimer but these will combine and form supramolecular Multimerin structures. The gC1q domain is crucial for the trimerisation and multimerisation. Multimerin can be spliced into two other variants, Platelet glycoprotein Ia* (Q13201-PRO_0000367047, complex CPX-460) and 155 kDa platelet multimerin (Q13201-PRO_0000367048, complex CPX-461).

Gene Ontology: Multimerin complex (GO:1990972); positive regulation of platelet aggregation (GO:1901731); negative regulation of wound healing (GO:0061045); platelet alpha granule (GO:0031091); integrin binding involved in cell-matrix adhesion (GO:0098640); cell adhesion mediated by integrin (GO:0033627); extracellular matrix structural constituent (GO:0005201); extracellular matrix (GO:0031012)

Components:
MMRN1 (Multimerin-1, UniProt Q13201), 3 copies

Disease: Gray platelet syndrome (GPS) [MONDO:0007686]: a rare inherited bleeding disorder characterized by macrothrombocytopenia, myelofibrosis, splenomegaly and typical gray appearance of platelets on Wright stained peripheral blood smear. Onset of clinical symptoms is generally in the neonatal period or in early childhood while age of diagnosis is variable. Presenting features include low platelet counts, easy bruising (petechiae), prolonged bleeding and epistaxis. Patients often have myelofibrosis and splenomegaly. Bleeding tendency is usually mild to moderate in GPS patients with mild thrombocytopenia. However, thrombocytopenia and myelofibrosis in GPS are progressive in nature; GPS may result in fatal hemorrhage especially in adulthood when platelet counts are further decreased. Female patients may develop menorrhagia.
Evidence: biological system reconstruction evidence based on paralogy evidence used in manual assertion (ECO:0005546)
References: PMID 16363244, PMID 19132231, PMID 22566882, PMID 9454761, PMID 7642592, PMID 19175495